Glycine, serine and threonine metabolism /// Valine, leucine and isoleucine biosynthesis in an organism that the file does not name
Subsystem of OptFlux repository model iCM925, a genome-scale metabolic model of an organism that the file does not name. It holds 1 reaction and 1 gene.

reaction | equation | compartment | EC | gene rule | PMID
THRD_L: L-threonine deaminase | thr-L ⇌ 2obut + nh4 | cytoplasm | 4.3.1.19 | Cbei_1562 | -